Participants:
- aflatoxin B1 dialdehyde [aflatoxin B1 dialdehyde(1−)]: CHEBI:133967; formula C17H13O8, charge -1; SMILES COc1cc([O-])c(C(C=O)C(O)C=O)c2oc(=O)c3c(c12)CCC3=O
- NADPH [NADPH(4−)]: CHEBI:57783; formula C21H26N7O17P3, charge -4; SMILES NC(=O)C1=CN([C@@H]2O[C@H](COP(=O)([O-])OP(=O)([O-])OC[C@H]3O[C@@H](n4cnc5c(N)ncnc54)[C@H](OP(=O)([O-])[O-])[C@@H]3O)[C@@H](O)[C@H]2O)C=CC1
- H(+) [hydron]: CHEBI:15378; formula H, charge 1; SMILES [H+]
- aflatoxin B1 C(6a)-monoaldehyde [aflatoxin B1 C6a-monoaldehyde(1−)]: CHEBI:233587; formula C17H15O8, charge -1; SMILES COc1cc([O-])c(C(C=O)C(O)CO)c2oc(=O)c3c(c12)CCC3=O
- NADP(+) [NADP(3−)]: CHEBI:58349; formula C21H25N7O17P3, charge -3; SMILES NC(=O)c1ccc[n+]([C@@H]2O[C@H](COP(=O)([O-])OP(=O)([O-])OC[C@H]3O[C@@H](n4cnc5c(N)ncnc54)[C@H](OP(=O)([O-])[O-])[C@@H]3O)[C@@H](O)[C@H]2O)c1
Reaction SMILES (left to right): [H]C(=O)C(O)C(C([H])=O)C1=C2OC(=O)C3=C(CCC3=O)C2=C(OC)C=C1[O-].NC(=O)C1=CN([C@@H]2O[C@H](COP(=O)([O-])OP(=O)([O-])OC[C@H]3O[C@@H](N4C=NC5=C4N=CN=C5N)[C@H](OP(=O)([O-])[O-])[C@@H]3O)[C@@H](O)[C@H]2O)C=CC1.[H+]>>[H]C(=O)C(C1=C2OC(=O)C3=C(CCC3=O)C2=C(OC)C=C1[O-])C(O)CO.NC(=O)C1=CC=C[N+]([C@@H]2O[C@H](COP(=O)([O-])OP(=O)([O-])OC[C@H]3O[C@@H](N4C=NC5=C4N=CN=C5N)[C@H](OP(=O)([O-])[O-])[C@@H]3O)[C@@H](O)[C@H]2O)=C1
Status: approved, chemically balanced.

Enzymes curated in Swiss-Prot (2 proteins, 2 organisms):
- Homo sapiens (Human): AKR7A3, Aldo-keto reductase family 7 member A3 (O95154; physiological direction left-to-right; experimental; PMID:11409944)
- Rattus norvegicus (Rat): Akr7a3, Aldo-keto reductase family 7 member A3 (P38918; physiological direction left-to-right; experimental; PMID:11409944)

Literature: PMID:11409944

These participants make up RHEA:84055: aflatoxin B1 dialdehyde + NADPH + H(+) = aflatoxin B1 C(6a)-monoaldehyde + NADP(+)
Gene Ontology function: GO:0008106 alcohol dehydrogenase (NADP+) activity
Cross-references: KEGG R09413
Specific form of: a primary alcohol + NADP(+) = an aldehyde + NADPH + H(+) (RHEA:15937)
